A KEGG ortholog group

[Functional classification]
* KEGG Orthology (KO) > Brite Hierarchies > Protein families: signaling and cellular processes > Exosome
* Enzymes > 3. Hydrolases > 3.5  Acting on carbon-nitrogen bonds, other than peptide bonds > 3.5.3  In linear amidines > 3.5.3.18  this ortholog
* Exosome > Exosomal proteins > Exosomal proteins of other body fluids (saliva and urine)

The ortholog described above: dimethylargininase
KEGG ortholog K01482
Symbol: DDAH, ddaH
EC: 3.5.3.18

[Genes in model organisms]
* Homo sapiens (human): DDAH2, DDAH1
* Mus musculus (house mouse): Ddah2, Ddah1
* Drosophila melanogaster (fruit fly): CG1764
* Rattus norvegicus (rat): Ddah2, Ddah1
* Danio rerio (zebrafish): ddah1, ddah2
* Pseudomonas aeruginosa PAO1: PA1195

[Cross-references]
* GO: 0016403

[References]
* Leiper JM et al. Identification of two human dimethylarginine dimethylaminohydrolases with distinct tissue distributions and homology with microbial arginine deiminases. Biochem J 343 Pt 1:209-14 (1999)
